Organism: Mycobacterium marinum (strain ATCC BAA-535 / M)

Sub-pathway: AMP from IMP
Step 1 of 2: Adenylosuccinate synthetase, gene purA (MMAR_0680), UniProt B2HPW4, EC 6.3.4.4
  IMP + L-aspartate + GTP = N(6)-(1,2-dicarboxyethyl)-AMP + GDP + phosphate + 2 H(+) [RHEA:15753]
  Cofactors: Mg(2+)
  Location: Cytoplasm
  Evidence for the pathway: by sequence model

Pathway: AMP biosynthesis via de novo pathway (purine metabolism) in Mycobacterium marinum (strain ATCC BAA-535 / M).
